ESX secretion-associated protein EspG
KEGG ortholog K27091
Symbol: espG

Functional classification:
- KEGG Orthology (KO) > Brite Hierarchies > Protein families: signaling and cellular processes > Secretion system
- Secretion system > Type VII secretion system > ESX secretion system protein

Genes in model organisms:
- Mycobacterium tuberculosis H37Rv: espG3, Rv1794, espG1, espG2

Cross-references:
- TC: 3.A.24.4

References:
- Bitter W et al. Systematic genetic nomenclature for type VII secretion systems. PLoS Pathog 5:e1000507 (2009) doi:10.1371/journal.ppat.1000507
